A KEGG ortholog group

## Functional classification
- KEGG Orthology (KO) > Brite Hierarchies > Protein families: signaling and cellular processes > CD molecules
- CD molecules > Proteins

This ortholog is pre-B lymphocyte gene.
KEGG ortholog K06553
Symbol: VPREB, CD179a

## Genes in model organisms
- Homo sapiens (human): VPREB3, VPREB1
- Mus musculus (house mouse): Vpreb1a, Vpreb1b, Vpreb3
- Rattus norvegicus (rat): Vpreb1a, Vpreb1b, Vpreb3

## References
- Guelpa-Fonlupt V et al. The human pre-B cell receptor: structural constraints for a tentative model of the pseudo-light (psi L) chain. Mol Immunol 31:1099-108 (1994) PMID:7935499
- Mangum DS et al. VPREB1 deletions occur independent of lambda light chain rearrangement in childhood acute lymphoblastic leukemia. Leukemia 28:216-20 (2014) doi:10.1038/leu.2013.223
